Curated chemical-gene interactions, Comparative Toxicogenomics Database
Organism: Salmo salar

Effects on cell and tissue processes:
- [Dichlorodiphenyl Dichloroethylene affects regulation of cellular amino acid metabolic process] which results in increased abundance of the compound, in Hepatocytes, Cells, Cultured (PMID 29148584)

Compound: Glycine (MeSH D005998)
